Pathway figure: Cell death regulation: Signalling pathways and potential sites for pharmacological intervention
Paper: Therapeutic implications of disorders of cell death signalling: membranes, micro-environment, and eicosanoid and docosanoid metabolism. J Davidson, et al. Br J Pharmacol. 2012 Jun;166(4):1193-1210. PMC3417440, Figure 1
Text mining of the figure suggests these Homo sapiens genes: INA, FAS, TNF, FADD, TRADD, TRAF2, RHO, CTNNB1, BAD, BID, APAF1, SRC, BAX, XIAP, BCL2, CCND1, CDK4, MTOR, STAT3

Caption: Cell death regulation: Signalling pathways and potential sites for pharmacological intervention. Pathways promoting cell death via extrinsic and intrinsic signalling are shown to the left, and cytoprotective pathways, to the right, although the outcome of signalling depends on signal intensity, frequency and other signals, and the micro-environment. Red arrows indicate sites of pharmaceutical intervention, for example, agonists and antagonists of prostaglandin receptors (PGRs), antagonists of Ca2+ transport (Ca2+ antag), growth factor (GF) inhibitors and lipoxygenase inhibitors (LO inhib). Both intrinsic and extrinsic pathways are activated by HUFA release and inhibited by PGs of E, F and D series via PGR signalling to PKC and cAMP. Reactive oxygen intermediates (ROS) may activate stress kinases, including extracellular regulated protein kinase (ERK). ROS may elicit DNA damage, whose repair is controlled by sensors and repair processes involving p53, acetylation/ubiquitylation and autophagy, controlled by autophagy genes and mTOR kinase. These pathways are inhibited by lysosome stabilizers (Lys inhib). Cytoplasmic phospholipase A2 (cPLA2) also activates NF-κB, and inhibits cell cycle progression via cyclin-dependent kinase 4 (CDK4) and cyclin D1. ROS may also activate the intrinsic pathway by depolarizing the mitochondrial membrane (σψm), leading to cytochrome release and apoptosis, via caspases 9 and 3. Protein phosphatase 2A (PP2A) plays a role in gene expression, cell division and signal transduction. PP2A is activated by ceramide, produced by hydrolysis of membrane sphingomyelin (SM) in response to stress-related stimuli. The cellular response to hypoxia is coordinated by hypoxia-inducible factor 1α (HIF-1α), in tumour cells this leads to up-regulation of angiogenic factors such as vascular endothelial growth factor. Disorders of HUFA metabolism have been identified in mitochondrial carnitine palmitoyl transferase (CPT), which transport HUFA into mitochondria. Sphingosine-1-phosphate (S1P) enhances survival by signalling cell adhesion in colon cancer and certain leukaemias. Transcellular signalling is shown, as PGs and their anandamide derivatives, lipoxygenase products (LT, HETE) and GFs released from activated cells, together with shorter range mediators such as Ca2+, NO, AA and ROS, all of which may act as micro-environmental factors controlling cell death.
